RHEA:13601: 4-oxoproline reductase

Enzyme classification: EC 1.1.1.104, 4-oxoproline reductase
Equation: cis-4-hydroxy-L-proline + NAD(+) = 4-oxo-L-proline + NADH + H(+)
Participants:
- cis-4-hydroxy-L-proline [cis-4-hydroxy-L-proline zwitterion]: CHEBI:63727; formula C5H9NO3, charge 0; SMILES O=C([O-])[C@@H]1C[C@H](O)C[NH2+]1
- NAD(+) [NAD(1−)]: CHEBI:57540; formula C21H26N7O14P2, charge -1; SMILES NC(=O)c1ccc[n+]([C@@H]2O[C@H](COP(=O)([O-])OP(=O)([O-])OC[C@H]3O[C@@H](n4cnc5c(N)ncnc54)[C@H](O)[C@@H]3O)[C@@H](O)[C@H]2O)c1
- 4-oxo-L-proline [4-oxo-L-proline zwitterion]: CHEBI:84813; formula C5H7NO3, charge 0; SMILES O=C1C[NH2+][C@H](C(=O)[O-])C1
- NADH [NADH(2−)]: CHEBI:57945; formula C21H27N7O14P2, charge -2; SMILES NC(=O)C1=CN([C@@H]2O[C@H](COP(=O)([O-])OP(=O)([O-])OC[C@H]3O[C@@H](n4cnc5c(N)ncnc54)[C@H](O)[C@@H]3O)[C@@H](O)[C@H]2O)C=CC1
- H(+) [hydron]: CHEBI:15378; formula H, charge 1; SMILES [H+]
Reaction SMILES (left to right): O=C([O-])[C@@H]1C[C@H](O)C[NH2+]1.NC(=O)C1=CC=C[N+]([C@@H]2O[C@H](COP(=O)([O-])OP(=O)([O-])OC[C@H]3O[C@@H](N4C=NC5=C4N=CN=C5N)[C@H](O)[C@@H]3O)[C@@H](O)[C@H]2O)=C1>>O=C1C[NH2+][C@H](C(=O)[O-])C1.NC(=O)C1=CN([C@@H]2O[C@H](COP(=O)([O-])OP(=O)([O-])OC[C@H]3O[C@@H](N4C=NC5=C4N=CN=C5N)[C@H](O)[C@@H]3O)[C@@H](O)[C@H]2O)C=CC1.[H+]
Status: approved, chemically balanced.
Gene Ontology function: GO:0016617 4-oxoproline reductase activity
Cross-references: MetaCyc 4-OXOPROLINE-REDUCTASE-RXN; MetaCyc 4-OXOPROLINE-REDUCTASE-RXN; KEGG R03290

Enzymes curated in Swiss-Prot (7 proteins, 7 organisms):
- Homo sapiens (Human): BDH2, Dehydrogenase/reductase SDR family member 6 (Q9BUT1; physiological direction right-to-left; experimental; PMID:35150746)
- Rattus norvegicus (Rat): Bdh2, Dehydrogenase/reductase SDR family member 6 (D4A1J4; physiological direction right-to-left; experimental; PMID:35150746)
- Aquarana catesbeiana (American bullfrog) (Rana catesbeiana): bdh2, Dehydrogenase/reductase SDR family member 6 (C1C4R8; physiological direction right-to-left; by similarity)
- Bos taurus (Bovine): BDH2, Dehydrogenase/reductase SDR family member 6 (Q3T046; physiological direction right-to-left; by similarity)
- Danio rerio (Zebrafish) (Brachydanio rerio): bdh2, Dehydrogenase/reductase SDR family member 6 (Q561X9; physiological direction right-to-left; by similarity)
- Mus musculus (Mouse): Bdh2, Dehydrogenase/reductase SDR family member 6 (Q8JZV9; physiological direction right-to-left; by similarity)
- Xenopus laevis (African clawed frog): bdh2, Dehydrogenase/reductase SDR family member 6 (Q3KPT7; by similarity)

Literature: PMID:13914427, PMID:35150746
